TERF2: innate immunity interactions
Curated in InnateDB. Organism: Homo sapiens.

- TRIP6 interacts with TERF2 (physical association). coimmunoprecipitation, fibrosarcoma cell line, PMID 20634563